L-tryptophan biosynthesis in Rhizobium johnstonii (strain DSM 114642 / LMG 32736 / 3841) (Rhizobium leguminosarum bv. viciae)

Class: Amino-acid biosynthesis

Sub-pathway: L-tryptophan from chorismate
Step 2 of 5: Anthranilate phosphoribosyltransferase, gene trpD (RL2493), UniProt Q1MGE2, EC 2.4.2.18
  N-(5-phospho-beta-D-ribosyl)anthranilate + diphosphate = 5-phospho-alpha-D-ribose 1-diphosphate + anthranilate [RHEA:11768]
  Cofactors: Mg(2+)
  Evidence for the pathway: by sequence model
Step 3 of 5: N-(5'-phosphoribosyl)anthranilate isomerase, gene trpF (RL0020), UniProt Q1MND7, EC 5.3.1.24
  N-(5-phospho-beta-D-ribosyl)anthranilate = 1-(2-carboxyphenylamino)-1-deoxy-D-ribulose 5-phosphate [RHEA:21540]
  Evidence for the pathway: by sequence model
Step 4 of 5: Indole-3-glycerol phosphate synthase, gene trpC (RL2494), UniProt Q1MGE1, EC 4.1.1.48
  1-(2-carboxyphenylamino)-1-deoxy-D-ribulose 5-phosphate + H(+) = (1S,2R)-1-C-(indol-3-yl)glycerol 3-phosphate + CO2 + H2O [RHEA:23476]
  Evidence for the pathway: by sequence model
Step 5 of 5: Tryptophan synthase alpha chain, gene trpA (RL0022), UniProt Q1MND5, EC 4.2.1.20
  (1S,2R)-1-C-(indol-3-yl)glycerol 3-phosphate + L-serine = D-glyceraldehyde 3-phosphate + L-tryptophan + H2O [RHEA:10532]
  Evidence for the pathway: by sequence model
Step 5 of 5: Tryptophan synthase beta chain, gene trpB (RL0021), UniProt Q1MND6, EC 4.2.1.20
  (1S,2R)-1-C-(indol-3-yl)glycerol 3-phosphate + L-serine = D-glyceraldehyde 3-phosphate + L-tryptophan + H2O [RHEA:10532]
  Cofactors: pyridoxal 5'-phosphate
  Function: The beta subunit is responsible for the synthesis of L-tryptophan from indole and L-serine.
  Evidence for the pathway: by sequence model
